Epichlorohydrin
KEGG compound C14449
Also called: 1-Chloro-2,3-epoxypropane

Properties
- Formula: C3H5ClO
- Exact mass: 92.0029
- Mol weight: 92.52

Cross-references
- CAS: 106-89-8
- PubChem: 17395449
- ChEBI: 37144
- J-GLOBAL: J4.037A
